# Sennoside A calcium salt
KEGG compound C22099

[Properties]
- Formula: C42H38O20. xCa

[Classification]
- Glycosides > O-glycosides > Anthraquinone glycosides

[Cross-references]
- CAS: 52730-36-6
- PubChem: 384585157
